MNXR193667: reaction in the MetaNetX namespace

Reaction: NADH (MNXM10) + H(+) (MNXM1) + 3-oxopropane-1-sulfonate (MNXM6097) = 3-hydroxypropane-1-sulfonate (MNXM1132730) + NAD(+) (MNXM8)
Mass and charge balanced.
Compounds:
- NADH (MNXM10; chebi:57945), C21H27N7O14P2, charge -2, SMILES NC(=O)C1=CN([C@@H]2O[C@H](COP(=O)([O-])OP(=O)([O-])OC[C@H]3O[C@@H](N4C=NC5=C4N=CN=C5N)[C@H](O)[C@@H]3O)[C@@H](O)[C@H]2O)C=CC1
- H(+) (MNXM1; mnx:PROTON), H, charge 1, SMILES [H+]
- 3-oxopropane-1-sulfonate (MNXM6097; chebi:176528), C3H5O4S, charge -1, SMILES O=CCCS(=O)(=O)[O-]
- 3-hydroxypropane-1-sulfonate (MNXM1132730; metacycM:CPD-24088), C3H7O4S, charge -1, SMILES O=S(=O)([O-])CCCO
- NAD(+) (MNXM8; chebi:57540), C21H26N7O14P2, charge -1, SMILES NC(=O)C1=CC=C[N+]([C@@H]2O[C@H](COP(=O)([O-])OP(=O)([O-])OC[C@H]3O[C@@H](N4C=NC5=C4N=CN=C5N)[C@H](O)[C@@H]3O)[C@@H](O)[C@H]2O)=C1
EC numbers: 1.1.1.M66

The same reaction in each source database:
- MetaCyc RXN-22110: 3-hydroxypropane-1-sulfonate + NAD+ <=> 3-oxopropane-1-sulfonate + NADH + H+
